Caffeine + NADPH + H+ + Oxygen <=> Theophylline + NADP+ + Formaldehyde + H2O
KEGG reaction R07972

Equation
Caffeine + NADPH + H+ + Oxygen <=> Theophylline + NADP+ + Formaldehyde + H2O

Compounds
* H2O (C00001, H2O)
* NADPH (C00005, C21H30N7O17P3)
* NADP+ (C00006, C21H29N7O17P3)
* Oxygen (C00007, O2)
* Formaldehyde (C00067, CH2O)
* H+ (C00080, H)
* Theophylline (C07130, C7H8N4O2)
* Caffeine (C07481, C8H10N4O2)

Substrate-product pairs
* NADPH / NADP+ (RC00001)
* Formaldehyde / Caffeine (RC01797)
* Theophylline / Caffeine (RC01827)

Pathways
* Caffeine metabolism (map00232)
* Metabolic pathways (map01100)
* Biosynthesis of secondary metabolites (map01110)
* Microbial metabolism in diverse environments (map01120)

Enzymes
* (EC 1.13.12.-)

Comment
* caffeine demethylase
